iJN1463: Methionine Metabolism
Organism: Pseudomonas putida KT2440
14 reactions and 14 genes.

1. Cystathionine g lyase, EC 4.4.1.1
   L-Cystathionine + H2O => 2-Oxobutanoate + L-Cysteine + Ammonium  (cytosol)
   Genes: PP_4594 or metB
   Rhea 14008, 14006; KEGG R01001; MetaNetX MNXR97012

2. Cystathionine b-lyase, EC 4.4.1.8
   L-Cystathionine + H2O => L-Homocysteine + Ammonium + Pyruvate  (cytosol)
   Rhea 13967, 13965; KEGG R01286; MetaNetX MNXR96469

3. Homocysteine S-methyltransferase, EC 2.1.1.10
   S-Adenosyl-L-methionine + L-Homocysteine => S-Adenosyl-L-homocysteine + H+ + L-Methionine  (cytosol)
   Genes: PP_0658
   Rhea 21820, 21823; KEGG R00650; MetaNetX MNXR100577

4. Adenosylhomocysteinase, EC 3.3.1.1
   S-Adenosyl-L-homocysteine + H2O <=> Adenosine + L-Homocysteine  (cytosol)
   Genes: ahcY
   Rhea 21708, 21710; KEGG R00192; MetaNetX MNXR95492

5. Homocysteine Methyltransferase, EC 2.1.1.10
   L-Homocysteine + S-Methyl-L-methionine => H+ + 2 L-Methionine  (cytosol)
   Genes: PP_0658
   Rhea 26339, 26337; KEGG R11063; MetaNetX MNXR100578

6. Methionine adenosyltransferase, EC 2.5.1.6
   ATP + H2O + L-Methionine => S-Adenosyl-L-methionine + Phosphate + Diphosphate  (cytosol)
   Genes: metK
   Rhea 21082, 21081; KEGG R00177; MetaNetX MNXR101407

7. Methionine g lyase, EC 4.4.1.11
   H2O + L-Methionine => 2-Oxobutanoate + Methanethiol + Ammonium  (cytosol)
   Genes: mdeA
   Rhea 23803, 23801; KEGG R00654; MetaNetX MNXR101474

8. L-amino acid N-acyltransferase
   Acetyl-CoA + L-Methionine <=> N-Acetylmethionine + CoA + H+  (cytosol)
   Genes: mnaT

9. Methionine synthase, EC 2.1.1.13
   5-Methyltetrahydrofolate + L-Homocysteine => H+ + L-Methionine + 5,6,7,8-Tetrahydrofolate  (cytosol)
   Genes: metE or metH
   Rhea 11173, 11175; KEGG R00946; MetaNetX MNXR101481

10. Homoserine O trans acetylase, EC 2.3.1.31
   Acetyl-CoA + L-Homoserine <=> O Acetyl L homoserine + CoA  (cytosol)
   Genes: metX and metW
   Rhea 13701, 13703; KEGG R01776; MetaNetX MNXR100736

11. O acetylhomoserine  thiol  lyase, EC 2.5.1.49
   O Acetyl L homoserine + Hydrogen sulfide => Acetate + H+ + L-Homocysteine  (cytosol)
   Genes: PP_2528 or metZ
   Rhea 27824, 27823; KEGG R01287; MetaNetX MNXR95631

12. 5-methylthioribose-1-phosphate isomerase, EC 5.3.1.23
   5-Methylthio-5-deoxy-D-ribose 1-phosphate <=> 5-Methylthio-5-deoxy-D-ribulose 1-phosphate  (cytosol)
   Genes: mtnA
   Rhea 19991, 19992; KEGG R04420; MetaNetX MNXR101759

13. Selenomethionine adenosyltransferase, EC 2.5.1.6
   ATP + H2O + Selenomethionine => Phosphate + Diphosphate + Se-Adenosylselenomethionine  (cytosol)
   Genes: metK
   Rhea 31211, 31212; KEGG R04771; MetaNetX MNXR104321

14. O-succinylhomoserine lyase (H2S), EC 2.5.1.48, 2.5.1.-
   Hydrogen sulfide + O-Succinyl-L-homoserine => H+ + L-Homocysteine + Succinate  (cytosol)
   Genes: PP_2528
   Rhea 27826, 27827; KEGG R01288; MetaNetX MNXR104382

Genes: PP_4594, metB, PP_0658, metX, metW, metK, mdeA, metE, metH, mtnA, PP_2528, mnaT, ahcY, metZ